Map3k10
Organism: Mus musculus
Protein name: Mitogen-activated protein kinase kinase kinase 10

Ligands in cell-cell communication lists:
- Rac1 (Ras-related C3 botulinum toxin substrate 1): listed by Ding 2016